A KEGG ortholog group

## Functional classification
  KEGG Orthology (KO) > Not Included in Pathway or Brite > Unclassified: signaling and cellular processes > Signaling proteins

This ortholog is tellurite resistance protein TerA.
KEGG ortholog K05792
Symbol: terA

## Cross-references
  COG: COG2310

## References
  Turner RJ et al. Expression of Escherichia coli TehA gives resistance to antiseptics and disinfectants similar to that conferred by multidrug resistance efflux pumps. Antimicrob Agents Chemother 41:440-4 (1997) PMID:9021204
  Whelan KF et al. Phage inhibition, colicin resistance, and tellurite resistance are encoded by a single cluster of genes on the IncHI2 plasmid R478. J Bacteriol 177:5016-27 (1995) PMID:7665479
